doxorubicin biosynthesis

Organisms with evidence: Streptomyces peucetius subsp. caesius, Streptomyces sp. C5
Source: MetaCyc

Steps:
1. daunorubicin + NADPH + H+ + oxygen => doxorubicin + NADP+ + H2O (EC 1.14.13.181; RXN-14855)
   enzyme: daunorubicin C-14 monooxygenase [Streptomyces peucetius subsp. caesius], encoded by doxA (Q9ZAU3)
   enzyme: daunorubicin C-14 monooxygenase [Streptomyces sp. C5], encoded by doxA (Q59971)

Genes (1): doxA

Identifier: PWY-7355
Pathway class: Antibiotic Biosynthesis
Expected taxonomic range: Streptomyces peucetius subsp. caesius
